# SLC6A8+GAD2
Organism: Homo sapiens

Receptors in cell-cell communication lists:
1. GABBR1 (Gamma-aminobutyric acid type B receptor subunit 1): listed by CellChatDB v2; GABA-B signalling; non-protein signaling; PMID 32871173, 30541966
2. GABBR2 (Gamma-aminobutyric acid type B receptor subunit 2): listed by CellChatDB v2; GABA-B signalling; non-protein signaling; PMID 32871173, 30541966
3. GABRA1+GABRB2: listed by CellChatDB v2; GABA-A signalling; non-protein signaling; PMID 34417930, 23038269
4. GABRA1+GABRB2+GABRD: listed by CellChatDB v2; GABA-A signalling; non-protein signaling; PMID 34417930, 23038269
5. GABRA1+GABRB2+GABRG2: listed by CellChatDB v2; GABA-A signalling; non-protein signaling; PMID 34417930, 23038269
6. GABRA1+GABRB3: listed by CellChatDB v2; GABA-A signalling; non-protein signaling; PMID 34417930, 23038269
7. GABRA1+GABRB3+GABRG2: listed by CellChatDB v2; GABA-A signalling; non-protein signaling; PMID 34417930, 23038269
8. GABRA2+GABRB3+GABRG2: listed by CellChatDB v2; GABA-A signalling; non-protein signaling; PMID 34417930, 23038269
9. GABRA3+GABRB3+GABRE: listed by CellChatDB v2; GABA-A signalling; non-protein signaling; PMID 34417930, 23038269
10. GABRA3+GABRB3+GABRG2: listed by CellChatDB v2; GABA-A signalling; non-protein signaling; PMID 34417930, 23038269
11. GABRA3+GABRB3+GABRQ: listed by CellChatDB v2; GABA-A signalling; non-protein signaling; PMID 34417930, 23038269
12. GABRA4+GABRB2+GABRD: listed by CellChatDB v2; GABA-A signalling; non-protein signaling; PMID 34417930, 23038269
13. GABRA4+GABRB3+GABRD: listed by CellChatDB v2; GABA-A signalling; non-protein signaling; PMID 34417930, 23038269
14. GABRA4+GABRB3+GABRG2: listed by CellChatDB v2; GABA-A signalling; non-protein signaling; PMID 34417930, 23038269
15. GABRA5+GABRB3+GABRG2: listed by CellChatDB v2; GABA-A signalling; non-protein signaling; PMID 34417930, 23038269
16. GABRA6+GABRB3+GABRD: listed by CellChatDB v2; GABA-A signalling; non-protein signaling; PMID 34417930, 23038269
17. GABRA6+GABRB3+GABRG2: listed by CellChatDB v2; GABA-A signalling; non-protein signaling; PMID 34417930, 23038269